Relations of Homo sapiens COQ8B in Comparative Toxicogenomics Database, through Pathway Commons
Gene-to-gene relations here were derived automatically, often by joining two papers through a shared chemical. They need not mean that one gene acts on the other.

COQ8B has its expression controlled by INS [PMID 28628672].
COQ8B is affected by 2,3,7,8-tetrachlorodibenzodioxine [PMID 21570461, 22574217]; 3-isobutyl-1-methyl-7H-xanthine [PMID 28628672]; 4,4'-sulfonyldiphenol [PMID 28628672]; N(alpha)-methyl-L-tryptophan [PMID 31054353]; aristolochic acid A [PMID 33212167]; bisphenol A [PMID 33376534]; dexamethasone [PMID 28628672]; disodium selenite [PMID 18175754]; doxorubicin [PMID 29803840]; gallic acid [PMID 34408198]; indometacin [PMID 28628672]; lead(0) [PMID 19921347]; methylarsonous acid [PMID 24625837]; temozolomide [PMID 31758290]; toluene [PMID 26717081]; valproic acid [PMID 29154799].